Complex: HINFP-NPAT-TRRAP complex
Species: Homo sapiens
Database: CORUM
Description: HINFP and its cofactor NPAT form a functional complex. NPAT may subsequently recruit the HAT cofactor TRRAP to the HINFP site of the PCSK9 promoter to maintain the status of histone H4 acetylation of the active PCSK9 promoter (PMID: 22288532).
Functions: DNA binding; nucleus; chromatin organization; regulation of DNA-templated transcription; regulation of gene expression; histone H4 acetyltransferase activity; regulation of transcription regulatory region DNA binding
Cell line: HepG2 cells
Purification: anti tag coimmunoprecipitation
Reference: PMID 22288532

Subunits (3):
- TRRAP (transformation/transcription domain associated protein): Transformation/transcription domain-associated protein
- NPAT (nuclear protein, coactivator of histone transcription): Protein NPAT
- HINFP (histone H4 transcription factor): Histone H4 transcription factor
